Combined Cellular And Humoral Immune Defects With Granulomas
Organism: Homo sapiens
Source: DisGeNet, disease

Members (2):
- RAG1, RAG2